Participants:
- 2,6,10,14-tetramethylpentadecanoate [pristanate] (inside): CHEBI:77268; formula C19H37O2, charge -1; SMILES CC(C)CCCC(C)CCCC(C)CCCC(C)C(=O)[O-]
- ATP [ATP(4−)]: CHEBI:30616; formula C10H12N5O13P3, charge -4; SMILES Nc1ncnc2c1ncn2[C@@H]1O[C@H](COP(=O)([O-])OP(=O)([O-])OP(=O)([O-])[O-])[C@@H](O)[C@H]1O
- H2O [water]: CHEBI:15377; formula H2O, charge 0; SMILES O
- 2,6,10,14-tetramethylpentadecanoate [pristanate] (outside): CHEBI:77268; formula C19H37O2, charge -1; SMILES CC(C)CCCC(C)CCCC(C)CCCC(C)C(=O)[O-]
- ADP [ADP(3−)]: CHEBI:456216; formula C10H12N5O10P2, charge -3; SMILES Nc1ncnc2c1ncn2[C@@H]1O[C@H](COP(=O)([O-])OP(=O)([O-])[O-])[C@@H](O)[C@H]1O
- phosphate [hydrogenphosphate]: CHEBI:43474; formula HO4P, charge -2; SMILES O=P([O-])([O-])O
- H(+) [hydron]: CHEBI:15378; formula H, charge 1; SMILES [H+]
Reaction SMILES (left to right): CC(C)CCCC(C)CCCC(C)CCCC(C)C(=O)[O-].NC1=NC=NC2=C1N=CN2[C@@H]1O[C@H](COP(=O)([O-])OP(=O)([O-])OP(=O)([O-])[O-])[C@@H](O)[C@H]1O.[H]O[H]>>CC(C)CCCC(C)CCCC(C)CCCC(C)C(=O)[O-].NC1=NC=NC2=C1N=CN2[C@@H]1O[C@H](COP(=O)([O-])OP(=O)([O-])[O-])[C@@H](O)[C@H]1O.O=P([O-])([O-])O.[H+]
Status: approved, transport across a membrane, chemically balanced.

Enzymes curated in Swiss-Prot (3 proteins, 3 organisms):
- Homo sapiens (Human): ABCD3, ATP-binding cassette sub-family D member 3 (P28288; physiological direction left-to-right; curator inference; PMID:24333844, PMID:29397936)
- Mus musculus (Mouse): Abcd3, ATP-binding cassette sub-family D member 3 (P55096; physiological direction left-to-right; by similarity)
- Rattus norvegicus (Rat): Abcd3, ATP-binding cassette sub-family D member 3 (P16970; physiological direction left-to-right; by similarity)

Literature: PMID:24333844

These participants make up RHEA:67688: 2,6,10,14-tetramethylpentadecanoate(in) + ATP + H2O = 2,6,10,14-tetramethylpentadecanoate(out) + ADP + phosphate + H(+)
Specific form of: a long-chain fatty acid(in) + ATP + H2O = a long-chain fatty acid(out) + ADP + phosphate + H(+) (RHEA:67684)
